Buprenorphine
Rattus norvegicus, Comparative Toxicogenomics Database, MeSH D002047

Buprenorphine binds to protein:
- Oprd1, Oprk1, Oprm1 (PMID 7562497)

Buprenorphine results in decreased activity of protein:
- Cat (PMID 25683329)
- Prkaca (PMID 24321744)

Buprenorphine results in decreased phosphorylation of protein:
- Creb1, Ntrk2 (PMID 24321744)

Buprenorphine results in decreased expression of protein:
- Bdnf (PMID 24321744)

Buprenorphine results in increased activity of protein:
- Gpt (PMID 25683329)

Effects on cell and tissue processes:
- Buprenorphine results in decreased glutathione transferase activity, in Liver (PMID 25683329)
- Buprenorphine results in increased lactate dehydrogenase activity, in Serum (PMID 25683329)
- Buprenorphine results in increased lipid catabolic process, in Liver (PMID 25683329)
- Buprenorphine results in decreased neurogenesis, in Neurons (PMID 24321744)
- Buprenorphine results in decreased positive regulation of urine volume, in Urine (PMID 2558758)
- Buprenorphine results in decreased superoxide dismutase activity, in Liver (PMID 25683329)
